MNXR147198: L-alanine:2-oxo-acid aminotransferase

Reaction: L-alanine + a 2-oxo acid = pyruvate + an L-alpha-amino acid
Not balanced or not checked.
EC numbers: 2.6.1.12 (alanine--oxo-acid transaminase)

The same reaction in each source database:
- KEGG R01261 (L-alanine:2-oxo-acid aminotransferase): L-Alanine + 2-Oxo acid <=> Pyruvate + L-Amino acid
- MetaCyc ALANINE--OXO-ACID-AMINOTRANSFERASE-RXN: L-alanine + a 2-oxo carboxylate <=> pyruvate + an L-amino acid
